A drug

## Properties
Formula: C17H22N4O. 2HCl
Exact mass: 370.1327
Mol weight: 371.30

## Efficacy
Antidepressant, Monoamine oxidase A (MAO-A) inhibitor

## Targets
MAOA

## Pathways of the targets
Serotonergic synapse (hsa04726)
Dopaminergic synapse (hsa04728)

## Metabolism
Enzyme: CYP2D6

## Class
Neuropsychiatric agent
DG01568  MAO inhibitor
DG01558  Monoamine oxidase A inhibitor
Metabolizing enzyme substrate
DG01644  CYP2D6 substrate

This drug is Minaprine hydrochloride (USAN).
KEGG drug D05040

## Classification
Anatomical Therapeutic Chemical (ATC) classification > N NERVOUS SYSTEM > N06 PSYCHOANALEPTICS > N06A ANTIDEPRESSANTS > N06AX Other antidepressants > N06AX07 Minaprine
Drug groups > Neuropsychiatric agent > DG01568  MAO inhibitor > DG01558  Monoamine oxidase A inhibitor > DG00954  Minaprine
Drug groups > Metabolizing enzyme substrate > DG01644  CYP2D6 substrate > DG00954  Minaprine
Target-based classification of drugs > Enzymes > Oxidoreductases (EC1) > Amine oxidases > MAOA
Drug metabolizing enzymes and transporters [br08309.html] > Drug metabolizing enzymes

## Comment
ATC code: N06AX07
Chemical structure group: DG00954

## Cross-references
CAS: 25953-17-7
PubChem: 47206767
LigandBox: D05040
